Regulation of aldosterone biosynthesis in normal and pathological conditions
Molecular and Cellular Mechanisms of Aldosterone Producing Adenoma Development. Sheerazed Boulkroun, et al. Front Endocrinol (Lausanne). 2015;6:95. PMC4464054, F1

Regulation of aldosterone biosynthesis in normal and pathological conditions. (A) Under resting conditions, zona glomerulosa cells exhibit a strongly negative membrane potential (−80 mV) due to the expression of a large number of potassium channels. (B) Stimulation of aldosterone biosynthesis by AngII. The binding of AngII to the AngII type I receptor (AT1R) induces a cascade of events leading to the zona glomerulosa cell depolarization and the increase of intracellular Ca2+ concentration. The inhibition of potassium channels and Na+, K+-ATPase by AngII results in zona glomerulosa cell depolarization, opening of voltage-gated Ca2+ channels, and increase of intracellular Ca2+ concentration. Furthermore, activation of AT1R leads also to the increase of inositol triphosphate formation and consequently to the release of Ca2+ from the endoplasmic reticulum. Activation of the calcium signaling pathway triggers a phosphorylation cascade, involving calmodulin and calmodulin-dependent kinase I/IV, leading to the activation of specific transcription factors that bind to the promoter region and positively regulate the transcription of CYP11B2 leading to an increase in aldosterone biosynthesis. (C) Genetic alterations in KCNJ5 (coding for the potassium channel GIRK4) and ATP1A1 (encoding the α1 subunit of the Na+, K+-ATPase) genes lead to cell membrane depolarization triggering opening of voltage-gated Ca2+ channels and consequently positive regulation of CYP11B2. (D) Genetic alterations in ATP2B3 (coding for the plasma membrane Ca2+ ATPase, PMCA3) and CACNA1D (encoding the Cav1.3 subunit of the L-type voltage-gated Ca2+ channel) genes lead directly to the increase of intracellular Ca2+ concentration by affecting calcium recycling and influx, resulting in positive regulation of CYP11B2.
